MNXR177649: RXN0-3201.c

Reaction: cleaved-lipoprotein-signal-peptide (MNXM16744) + H2O (WATER) = Peptides (MNXM588971)
Not balanced or not checked.
Compounds:
- cleaved-lipoprotein-signal-peptide (MNXM16744; seedM:cpd28474)
- H2O (WATER; mnx:WATER), H2O, charge 0, SMILES [H]O[H]
- Peptides (MNXM588971; seedM:cpd27839), *, charge 0, SMILES [*]
EC numbers: 3.4.21.-

The same reaction in each source database:
- ModelSEED rxn26040 (RXN0-3201.c): H2O + cleaved-lipoprotein-signal-peptide = Peptides
- ModelSEED rxn26041 (RXN0-3201.p): H2O + cleaved-lipoprotein-signal-peptide = Peptides
